GPRC5C (G protein-coupled receptor, family C, group 5, member C)
Signalling relations curated in SPIKE. Organism: Homo sapiens.

Upstream: ATM regulates (effect not stated) GPRC5C by phosphorylation [Matsuoka 2007, PMID 17525332]
Interacts with: ABHD16A (IP) [PMID 16189514]; GPANK1 (Y2H) [PMID 14667819]; OLA1 (Y2H) [PMID 17145710, 17353931]; ZNF277 (Y2H) [PMID 17145710, 17353931]